SRC kinase signaling inhibitor 1
KEGG ortholog K19930
Symbol: SRCIN1, SNIP

## Functional classification
* KEGG Orthology (KO) > Brite Hierarchies > Protein families: genetic information processing > Membrane trafficking
* Membrane trafficking > Exocytosis > Calcium ion-dependent exocytosis > Kinases and associated proteins

## Genes in model organisms
* Homo sapiens (human): SRCIN1
* Mus musculus (house mouse): Srcin1
* Rattus norvegicus (rat): Srcin1
* Danio rerio (zebrafish): srcin1a

## References
* Di Stefano P et al. p140Cap protein suppresses tumour cell properties, regulating Csk and Src kinase activity. EMBO J 26:2843-55 (2007) PMID:17525734
